Compound: Indanestrol
KEGG compound C14738

[Properties]
Formula: C18H20O2
Exact mass: 268.1463
Mol weight: 268.3502

[Cross-references]
CAS: 71855-45-3
PubChem: 17395736
ChEBI: 34798
NIKKAJI: J248.142A
